PADI4 (peptidyl arginine deiminase, type IV)
Signalling relations curated in SPIKE. Organism: Homo sapiens.

- Upstream: TP53 activates (+) PADI4 by transcription regulation [Tanikawa 2009, PMID 19843866]
- Downstream: PADI4 inhibits (-) H3, acting on H3C7. Peptidyl arginine deiminase 4 (PADI4) specifically deiminates, arginine residues R2, R8, R17, and R26 in the H3 tail. [Cuthbert 2004, PMID 15339660]
- Downstream: PADI4 activates (+) NPM1. The mechamism involved citrullination of arginine 197 residue of NPM1 [Tanikawa 2009, PMID 19843866]
- Downstream: PADI4 inhibits (-) H4 by dephosphorylation, acting on H4C15 [Wang 2004, PMID 15345777]
- Interacts with: DNPEP (Y2H) [PMID 17145710, 17353931]